mt-co1 (ZFIN:ZDB-GENE-011205-14)
Organism: Danio rerio
Type: Gene Ontology causal activity model

Annotated activities:
- COX1 acts causally upstream of or within response to cadmium ion [PMID 16799861]
- COX1 acts causally upstream of or within response to methylmercury [PMID 15984772]